Pathway: dimethylallyl diphosphate biosynthesis
Organism: Hamiltonella defensa subsp. Acyrthosiphon pisum (strain 5AT)

Class: Isoprenoid biosynthesis

Sub-pathway: dimethylallyl diphosphate from (2E)-4-hydroxy-3-methylbutenyl diphosphate
Step 1 of 1: 4-hydroxy-3-methylbut-2-enyl diphosphate reductase, gene ispH (HDEF_0834), UniProt C4K4R2, EC 1.17.7.4
  isopentenyl diphosphate + 2 oxidized [2Fe-2S]-[ferredoxin] + H2O = (2E)-4-hydroxy-3-methylbut-2-enyl diphosphate + 2 reduced [2Fe-2S]-[ferredoxin] + 2 H(+) [RHEA:24488]
  dimethylallyl diphosphate + 2 oxidized [2Fe-2S]-[ferredoxin] + H2O = (2E)-4-hydroxy-3-methylbut-2-enyl diphosphate + 2 reduced [2Fe-2S]-[ferredoxin] + 2 H(+) [RHEA:24825]
  Cofactors: [4Fe-4S] cluster
  Function: Catalyzes the conversion of 1-hydroxy-2-methyl-2-(E)-butenyl 4-diphosphate (HMBPP) into a mixture of isopentenyl diphosphate (IPP) and dimethylallyl diphosphate (DMAPP). Acts in the terminal step of the DOXP/MEP pathway for isoprenoid precursor biosynthesis.
  Evidence for the pathway: by sequence model
